Operon: yahO
Species: Escherichia coli K-12 MG1655
Database: RegulonDB 14.5
Location: 346484-346759, forward strand
Promoter sequences: the transcription start is the capital letter

Genes in order:
1. yahO (b0329): DUF1471 domain-containing protein YahO

Transcription units:
- yahO, from promoter yahOp, start -52 from yahO, sequence cacaaagtgtcttatttccggttactggcgtttatgccctgactgaactaattattaatcAacccaataatgtgggtgggt; activated by ppGpp. Weak evidence.
